2-amino-3,4-dimethylimidazo(4,5-f)quinoline
Mus musculus, Comparative Toxicogenomics Database, MeSH C036989

2-amino-3,4-dimethylimidazo(4,5-f)quinoline results in increased mutagenesis of gene:
- Hras, Trp53 (PMID 8844820)

2-amino-3,4-dimethylimidazo(4,5-f)quinoline affects the mutagenesis of exon:
- Ctnnb1 (PMID 12893427)

2-amino-3,4-dimethylimidazo(4,5-f)quinoline results in increased activity of:
- Hras (PMID 1540938)

2-amino-3,4-dimethylimidazo(4,5-f)quinoline results in increased mutagenesis of:
- Hras (PMID 1540938)

2-amino-3,4-dimethylimidazo(4,5-f)quinoline results in increased expression of protein:
- Orm2 (PMID 20025956)

2-amino-3,4-dimethylimidazo(4,5-f)quinoline results in increased mutagenesis of exon:
- Trp53 (PMID 7818762)

Interactions in context:
- 2-amino-3,4-dimethylimidazo(4,5-f)quinoline inhibits the reaction [CYP1A2 protein results in increased oxidation of Uroporphyrinogens] (PMID 1567206)
